Compound: 1-Pentyl-3-(4-methyl-1-napthoyl)indole
KEGG compound C22796
Also called: JWH-122; (4-Methylnaphthalen-1-yl)(1-pentyl-1H-indol-3-yl)methanone

Properties
* Formula: C25H25NO
* Exact mass: 355.1936
* Mol weight: 355.47

Classification
* Narcotics and psychotropics in Japan [br08308.html] > Narcotics by Cabinet Order Article 1 (163 substances)

Cross-references
* CAS: 619294-47-2
* PubChem: 497620151
